L-valine degradation I

Organisms with evidence: Arabidopsis thaliana
Source: PlantCyc 17.0

Reaction steps:
1. L-valine + 2-oxoglutarate <=> L-glutamate + 3-methyl-2-oxobutanoate (EC 2.6.1.42; BRANCHED-CHAINAMINOTRANSFERVAL-RXN)
   enzyme: branched-chain-amino-acid transaminase [Arabidopsis thaliana], encoded by Atbact-5 (AT5G65780); located in chloroplast; evidence: PMID 12068099. Note: Atbcat-2 (AT1G10070), Atbcat-3 (AT3G49680) and Atbcat-5 (AT5G65780) each encodes a chloroplast branched-chain amino acid aminotransferase. They can complement the yeast leu/iso-leu/val auxotrophy mutant. The location of the enzymes in chloroplast suggested their roles in branched-chain amino acid biosynthesis.
   enzyme: branched-chain amino acid aminotransferase [Arabidopsis thaliana], encoded by Atbcat-2 (AT1G10070); located in chloroplast; evidence: PMID 12068099. Note: Atbcat-2 (AT1G10070), Atbcat-3 (AT3G49680) and Atbcat-5 (AT5G65780) each encodes a chloroplast branched-chain amino acid aminotransferase. They can complement the yeast leu/iso-leu/val auxotrophy mutant. The location of the enzymes in chloroplast suggested their roles in branched-chain amino acid biosynthesis.
   enzyme: branched chain amino acid transaminase [Hordeum vulgare], gene not recorded; inhibited by (3S)-3-methyl-2-oxopentanoate, 4-methyl-2-oxopentanoate, 3-methyl-2-oxobutanoate
   enzyme: branched-chain amino acid aminotransferase [Arabidopsis thaliana], encoded by Atbcat-3 (AT3G49680); located in chloroplast; evidence: PMID 18162591, 12068099. Note: Atbcat-2 (AT1G10070), Atbcat-3 (AT3G49680) and Atbcat-5 (AT5G65780) each encodes a chloroplast branched-chain amino acid aminotransferase. They can complement the yeast leu/iso-leu/val auxotrophy mutant. The location of the enzymes in chloroplast suggested their roles in branched-chain amino acid biosynthesis.
   enzyme: branched-chain amino acid aminotransferase [Arabidopsis thaliana], encoded by Atbcat-1 (AT1G10060); located in mitochondrion; evidence: PMID 15821880, 12068099. Note: Atbcat-1 (AT1G10060) encodes a mitochondrial branched-chain amino acid aminotransferase. It can complement the yeast leu/iso-leu/val auxotrophy mutant. The location of the enzyme in mitochondria suggested its role in branched-chain amino acid degradation. In-vitro assay of purified recombinant Atbcat-1 indicated the enzyme is capable degrade all three branched-chain amino acids. It has highest substrate affinity towards isoleucine, followed by leucine then valine.
2. 3-methyl-2-oxobutanoate + coenzyme A + NAD+ => isobutanoyl-CoA + CO2 + NADH (EC 1.2.1.25; 1.2.1.25-RXN)
   enzyme: branched-chain keto-acid dehydrogenase complex [Arabidopsis thaliana], encoded by BCE2 (AT3G06850); located in mitochondrion; evidence: PMID 14764908, 10681595. Note: Like other keto-acid dehydrogenase complexes such as the pyruvate dehydrogenase complex and the alpha-ketoglutarate dehydrogenase complex, the branched-chain keto-acid dehydrogenase complex has three components, E1 (alpha-keto acid dehydrogenase which catalyzes the decarboxylation of alpha-keto acids), E2 (lipoic acid-containing acyltransferase which esterifies aldehydes to CoA), and E3 (lipoamide dehydrogenase which reduces NAD+ to NADH). The E1 subunit is further composed of E1 α and E1 β subunits. The Arabidopsis BCKDC E2 subunit has been detected in isolated mitochondria. It appears as a 50 kDa protein. The enzyme activity was detected with alpha-keto acids derived from all three branched-chain amino acids. cDNAs encoding the E1 β and E2 subunits were isolated. Southern blot indicated the Arabidopsis genome contains two copies of the E1 β gene and a single copy of the E2 gene. Both E1 β and E2 expression are induced by dark treatment and sugar starvation.
3. isobutanoyl-CoA + an oxidized electron-transfer flavoprotein + H+ => methylacrylyl-CoA + a reduced electron-transfer flavoprotein (EC 1.3.8.5; MEPROPCOA-FAD-RXN)
   enzyme: isobutyryl-CoA dehydrogenase [Arabidopsis thaliana], encoded by AT3G45300; located in mitochondrion. Note: In vitro assay with crude recombinant protein extracts indicated that the enzyme also uses isobutyryl-CoA as a substrate, in addition to isovaleryl-CoA. Its relative activity towards isobutyryl-CoA is 20% of that isovaleryl-CoA. The Arabidopsis IVD gene is strongly expressed in seedlings and young plants grown in the absence of sucrose. Sucrose strongly inhibits the gene expression.
4. methylacrylyl-CoA + H2O <=> (S)-3-hydroxy-isobutanoyl-CoA (EC 4.2.1.150; METHYLACYLYLCOA-HYDROXY-RXN)
   no enzyme is linked to this step in the database
5. (S)-3-hydroxy-isobutanoyl-CoA + H2O => (S)-3-hydroxy-isobutanoate + H+ + coenzyme A (EC 3.1.2.4; 3-HYDROXYISOBUTYRYL-COA-HYDROLASE-RXN)
   enzyme: 3-hydroxyisobutyryl-CoA hydrolase [Arabidopsis thaliana], encoded by AT5G65940; located in peroxisome; evidence: PMID 11404361. Note: The Arabidopsis CHY1 (AT5G65940) mutant can be functionally complemented by a human 3-hydroxyisobutyryl-CoA hydrolase, which indicates the CHY1 gene encodes a similar enzyme. The activity of CHY1 was confirmed by in vitro assay of a CHY1 recombinant protein, expressed and purified from E. coli. The in vitro results indicated CHY1 is specific for 3-hydroxyisobutyryl-CoA. Other CoA esters were not effectively used by the enzyme.
6. (S)-3-hydroxy-isobutanoate + NAD+ => H+ + NADH + (S)-methylmalonate-semialdehyde (EC 1.1.1.31; 3-HYDROXYISOBUTYRATE-DEHYDROGENASE-RXN)
   no enzyme is linked to this step in the database
7. (S)-methylmalonate-semialdehyde + coenzyme A + NAD+ + H2O => propanoyl-CoA + hydrogen carbonate + NADH + H+ (EC 1.2.1.27; RXN-11213)
   no enzyme is linked to this step in the database
8. L-glutamate + (S)-methylmalonate-semialdehyde <=> 2-oxoglutarate + (S)-3-amino-2-methylpropanoate (EC 2.6.1.22; 2.6.1.22-RXN)
   no enzyme is linked to this step in the database
   follows step 6

Genes (7): Atbact-5, Atbcat-2, Atbcat-3, Atbcat-1, BCE2, AT3G45300, AT5G65940

Identifier: VALDEG-PWY
Pathway class: L-valine Degradation
References: PMID 14764908, 15821880, 12068099, 10681595, 16666252

Summary:
In plants the branched-chain amino acids, leucine, isoleucine and valine, can be broken down. The end products of the catabolic pathways, acetyl-CoA, propionyl-CoA and acetoacetate, enter the TCA cycle to generate energy. The branched-chain amino acids promote their own degradations, but only during seed germination, senescence, or under sugar starvation. It suggests the degradation pathways provide alternative carbon sources for the plant during severe conditions. In addition, the branched-chain amino acids and their derived alpha-keto acids are cytotoxic. Thus the degradation pathways may be an important detoxification mechanism to prevent their build-up. Degradation of the three branched-chain amino acids shares the same enzymes for the initial steps. All the Arabidopsis enzymes for leucine degradation have been detected in mitochondria[PMID 14764908], suggesting a mitochondrial location of the pathway. A few later step enzymes for isoleucine and valine degradation were not detected in this organelle. Rather, they were found in peroxisomes. It is possible that the degradation of isoleucine and valine spans mitochondria and peroxisomes in Arabidopsis[PMID 14764908]. In some other plants including mung bean and sunflower, isolated peroxisomes can convert labeled branched-chain amino acids to propionyl- and acetyl-CoAs. It indicates peroxisomes could be the sole location of branched-chain amino acid degradation pathways in certain species[PMID 16666252, 16667190].
